Organism: Schizosaccharomyces pombe 972h-
Assembly: Heterotrimer

Components:
1. ssp2 (SNF1-like protein kinase ssp2, UniProt O74536), 1 copy
2. amk2 (5'-AMP-activated protein kinase subunit beta, UniProt P78789), 1 copy
3. cbs2 (5'-AMP-activated protein kinase subunit gamma, UniProt Q10343), 1 copy

EC: 2.7.11.1
Rhea reactions: RHEA:46608, RHEA:17989
PDB structures: 2QRE, 2QR1, 2OOY, 2QRD, 2QRC
Evidence: physical interaction evidence used in manual assertion (ECO:0000353); wwpdb:2OOX
References: PMID 25639242, PMID 17937917, PMID 17289942

Complex: AMPK complex
Complex Portal accession: CPX-25752

Energy sensor serine/threonine kinase that plays a key role in regulating cellular energy metabolism. Energy stress manifests as a drop in the ratio of adenosine triphosphate (ATP) to AMP/ADP, which activates AMPK's kinase activity, allowing it to upregulate ATP-generating catabolic pathways and to reduce energy-consuming catabolic pathways and cellular programs: inhibits protein, carbohydrate and lipid biosynthesis, as well as cell growth and proliferation. AMPK acts via direct phosphorylation of metabolic enzymes, and by longer-term effects via phosphorylation of transcription regulators.

Properties: The AMPK trimer is roughly triangular, with a wide base formed by the gamma subunit, which associates with a tight alpha-beta complex that forms the narrower apical domain. The alpha subunit includes a typical serine-threonine kinase domain near the N terminus and a C-terminal regulatory domain.

Gene Ontology: nucleotide-activated protein kinase complex (GO:0031588); AMP binding (GO:0016208); ATP binding (GO:0005524); AMP-activated protein kinase activity (GO:0004679)